Relations of Homo sapiens PRAMEF10 in Comparative Toxicogenomics Database, through Pathway Commons
This database curates links between chemicals and genes. Its gene-to-gene pairs are inferred by rule, often only because both genes are linked to the same chemical, so the cited papers may not show a direct effect.

PRAMEF10 is affected by CGP 52608 [PMID 28238834]; paracetamol [PMID 22230336]; perfluorooctane-1-sulfonic acid [PMID 27153767]; silicon dioxide [PMID 23806026].
PRAMEF10 is in a complex with RORA.